DREB2A regulon
Arabidopsis thaliana, AGRIS AtRegNet

Regulator gene: AT5G05410, DRE-binding protein 2A

Targets (6):
- PHV (AT1G30490), Homeobox-leucine zipper family protein / lipid-binding START domain-containing protein: direct, Taylor-Teeples et al. 2014, PMID 25533953
- VND7 (AT1G71930), vascular related NAC-domain protein 7: direct, Taylor-Teeples et al. 2014, PMID 25533953
- PGSIP3 (AT4G33330), plant glycogenin-like starch initiation protein 3: direct, Taylor-Teeples et al. 2014, PMID 25533953
- MYB46 (AT5G12870), myb domain protein 46: direct, Taylor-Teeples et al. 2014, PMID 25533953
- NAC083 (AT5G13180), NAC domain containing protein 83: direct, Taylor-Teeples et al. 2014, PMID 25533953
- IRX3 (AT5G17420), Cellulose synthase family protein: direct, Taylor-Teeples et al. 2014, PMID 25533953
